Short Rib-Polydactyly Syndrome
Organism: Homo sapiens
Source: DisGeNet, disease

Members (13):
1. CEP120, DYNC2H1, DYNC2I1, DYNC2I2, DYNC2LI1, DYNLT2B, IFT140, IFT172, IFT52, KIAA0586, NEK1, TTC21B, WDR35